Class: ion channel

Ligands:
Endogenous: Ca2+ (inhibitor, non-selective; human; blocked by raising external Ca2+)
Approved drug: flufenamic acid (inhibitor, non-selective; human)
carbenoxolone (inhibitor, non-selective; human)
octanol (inhibitor, non-selective; human)

Target: Cx36
Family: Connexins and Pannexins
Genes: human GJD2; mouse Gjd2; rat Gjd2